Reaction: H2O + N-Formyl-Nle-NH(CH3) <-> Formate + Nle-NH(CH3) (SABIO-RK)
MetaNetX Reaction: MNXR131992

Arabidopsis thaliana: peptide deformylase (EC 3.5.1.88), PDF1A (Q9FV53). Source: Distinctive features of the two classes of eukaryotic peptide deformylases (PMID 11733990).
  - N-Formyl-Nle-NH(CH3) + H2O => Nle-NH(CH3) + Formate; cofactor Zn2+; rate law Michaelis-Menten; recombinant; pH 7.5, 37 °C; kcat 0.6 ± 0.1 s^-1, Km(N-Formyl-Nle-NH(CH3)) 0.0043 ± 0.0009 M